Reaction: PMF (MNXM01) [side 1] + Seryl-Arginyl-Tryptophan (MNXM744878) [side 1] = PMF (MNXM01) [side 2] + Seryl-Arginyl-Tryptophan (MNXM744878) [side 2]
Mass and charge balanced. Transport between compartments.
Compounds:
- PMF (MNXM01; mnx:PMF), H, charge 1, SMILES [H+]
- Seryl-Arginyl-Tryptophan (MNXM744878; biggM:serargtrp), C20H30N7O5, charge 1, SMILES NC(=[NH2+])NCCC[C@H](NC(=O)[C@H](N)CO)C(=O)N[C@H](CC1=CNC2=C1C=CC=C2)C(=O)O

The same reaction in each source database:
- BiGG: H+ [cytosol] + Seryl-Arginyl-Tryptophan [cytosol] = H+ [extracellular] + Seryl-Arginyl-Tryptophan [extracellular]

Names: Transport of SerArgTrp, Extracellular

Source identifiers: BiGG SERARGTRPt
MetaNetX MNXR162648
